Organism: Mus musculus
Source: MitoCarta3.0 (Rath et al. 2021, PMID:33174596)

Members (6):
- Dcxr (dicarbonyl L-xylulose reductase): (matrix)
- Glyctk (glycerate kinase): (matrix)
- Ldhal6b (lactate dehydrogenase A-like 6B): (matrix)
- Ldhd (lactate dehydrogenase D): (inner membrane)
- Neu4 (sialidase 4): (outer membrane)
- Rpia (ribose 5-phosphate isomerase A): (matrix)

Further genes annotated to more specific terms (67):
- Mdh2 (malate dehydrogenase 2, NAD (mitochondrial))
- Idh3a (isocitrate dehydrogenase 3 (NAD+) alpha)
- Idh3b (isocitrate dehydrogenase 3 (NAD+) beta)
- Fahd1 (fumarylacetoacetate hydrolase domain containing 1)
- Auh (AU RNA binding protein/enoyl-coenzyme A hydratase)
- Pdk1 (pyruvate dehydrogenase kinase, isoenzyme 1)
- Acaa2 (acetyl-CoA acyltransferase 2)
- Slc25a11 (solute carrier family 25 (mitochondrial carrier oxoglutarate carrier), member 11)
- Slc25a13 (solute carrier family 25 (mitochondrial carrier, adenine nucleotide translocator), member 13)
- Aco2 (aconitase 2, mitochondrial)
- Cs (citrate synthase)
- Kdg4 (alpha-ketoglutarate dehydrogenase subunit 4)
- Pck2 (phosphoenolpyruvate carboxykinase 2 (mitochondrial))
- Pcx (pyruvate carboxylase)
- Got2 (glutamatic-oxaloacetic transaminase 2, mitochondrial)
- Pdk4 (pyruvate dehydrogenase kinase, isoenzyme 4)
- Bdh1 (3-hydroxybutyrate dehydrogenase, type 1)
- Idh3g (isocitrate dehydrogenase 3 (NAD+), gamma)
- Suclg2 (succinate-Coenzyme A ligase, GDP-forming, beta subunit)
- Abhd11 (abhydrolase domain containing 11)
- Sdhb (succinate dehydrogenase complex, subunit B, iron sulfur (Ip))
- Hadhb (hydroxyacyl-CoA dehydrogenase trifunctional multienzyme complex subunit beta)
- Pdk3 (pyruvate dehydrogenase kinase, isoenzyme 3)
- Pdha2 (pyruvate dehydrogenase E1 alpha 2)
- Pdpr (pyruvate dehydrogenase phosphatase regulatory subunit)
- Sfxn5 (sideroflexin 5)
- Hmgcl (3-hydroxy-3-methylglutaryl-Coenzyme A lyase)
- Oxct2a (3-oxoacid CoA transferase 2A)
- Pdp1 (pyruvate dehydrogenase phosphatase catalytic subunit 1)
- Sdha (succinate dehydrogenase complex, subunit A, flavoprotein (Fp))
- Sucla2 (succinate-Coenzyme A ligase, ADP-forming, beta subunit)
- Ogdhl (oxoglutarate dehydrogenase-like)
- Acat1 (acetyl-Coenzyme A acetyltransferase 1)
- Dlat (dihydrolipoamide S-acetyltransferase)
- Ogdh (oxoglutarate (alpha-ketoglutarate) dehydrogenase (lipoamide))
- L2hgdh (L-2-hydroxyglutarate dehydrogenase)
- Mpc1 (mitochondrial pyruvate carrier 1)
- Dld (dihydrolipoamide dehydrogenase)
- Mmut (methylmalonyl-Coenzyme A mutase)
- Me2 (malic enzyme 2, NAD(+)-dependent, mitochondrial)
- Mcee (methylmalonyl CoA epimerase)
- Pdha1 (pyruvate dehydrogenase E1 alpha 1)
- Acod1 (aconitate decarboxylase 1)
- Acly (ATP citrate lyase)
- Pcca (propionyl-Coenzyme A carboxylase, alpha polypeptide)
- Pdp2 (pyruvate dehydrogenase phosphatase catalytic subunit 2)
- Suclg1 (succinate-CoA ligase, GDP-forming, alpha subunit)
- Slc25a12 (solute carrier family 25 (mitochondrial carrier, Aralar), member 12)
- Pdhx (pyruvate dehydrogenase complex, component X)
- Pdhb (pyruvate dehydrogenase (lipoamide) beta)
- Slc25a1 (solute carrier family 25 (mitochondrial carrier, citrate transporter), member 1)
- Oxct1 (3-oxoacid CoA transferase 1)
- Hmgcs2 (3-hydroxy-3-methylglutaryl-Coenzyme A synthase 2)
- Mpc1l (mitochondrial pyruvate carrier 1 like)
- Pccb (propionyl Coenzyme A carboxylase, beta polypeptide)
- Dlst (dihydrolipoamide S-succinyltransferase)
- Fh1 (fumarate hydratase 1)
- Sdhd (succinate dehydrogenase complex, subunit D, integral membrane protein)
- Idh2 (isocitrate dehydrogenase 2 (NADP+), mitochondrial)
- Gpd2 (glycerol phosphate dehydrogenase 2, mitochondrial)
- Me3 (malic enzyme 3, NADP(+)-dependent, mitochondrial)
- Slc25a10 (solute carrier family 25 (mitochondrial carrier, dicarboxylate transporter), member 10)
- Clybl (citrate lyase beta like)
- D2hgdh (D-2-hydroxyglutarate dehydrogenase)
- Pdk2 (pyruvate dehydrogenase kinase, isoenzyme 2)
- Mpc2 (mitochondrial pyruvate carrier 2)
- Sdhc (succinate dehydrogenase complex, subunit C, integral membrane protein)

Mitochondrial pathway: Carbohydrate metabolism
Parent terms: is a Metabolism
Child terms with annotated genes: Pyruvate metabolism (16); TCA cycle (20); Gluconeogenesis (9); Malate-aspartate shuttle (6); TCA-associated (15); Itaconate metabolism (6); Ketone metabolism (8); Propanoate metabolism (4); Glycerol phosphate shuttle (1)
